Curated chemical-gene interactions, Comparative Toxicogenomics Database
Organism: Homo sapiens

The compound results in decreased susceptibility to protein:
- TNFSF10 (PMID 20971099)

Interactions in context:
- the compound analog inhibits the reaction [cadmium acetate results in increased cleavage of BID protein] (PMID 15450950, 16169029)
- the compound analog inhibits the reaction [cadmium acetate results in increased activity of CASP3 protein] (PMID 15450950, 16169029)
- the compound inhibits the reaction [Arsenic Trioxide results in increased activity of CASP4 protein] (PMID 20138156)
- the compound inhibits the reaction [Arsenic Trioxide promotes the reaction [TNFSF10 protein results in increased cleavage of and results in increased activity of CASP8 protein]] (PMID 16434995)
- the compound inhibits the reaction [Fluorouracil results in increased activity of CASP8 protein] (PMID 14607657)

Effects on cell and tissue processes:
- the compound inhibits the reaction [Fluorouracil results in increased apoptotic process], in Hep G2 Cells (PMID 14607657)
- the compound inhibits the reaction [Fluorouracil results in increased apoptotic process], in Colon, Cell Line, Tumor (PMID 19816940)
- the compound inhibits the reaction [Trifluridine results in increased apoptotic process], in Colon, Cell Line, Tumor (PMID 19816940)

Compound: isoleucyl-glutamyl-threonyl-aspartic acid fluoromethyl ketone (MeSH C425644)
